1,2,4,5-tetrabromobenzene
Rattus norvegicus, Comparative Toxicogenomics Database, MeSH C110818

1,2,4,5-tetrabromobenzene results in decreased activity of protein:
- Cat (PMID 16411567)
